# HcpR regulon

Organism: Clostridium kluyveri DSM 555
Source: RegPrecise 3
Regulator type: Transcription factor
Regulation mode: activator
Size: 3 genes in 3 operons
Method: comparative genomics reconstruction; positions are relative to the first gene's start codon

Regulated operons:
Operon frdX
  Site: GTGTAACGTAAGTTACAG at -74 (score 5.5)
  frdX (CKL_2419): 4Fe-4S ferredoxin iron-sulfur binding domain protein
Operon hcpR
  Site: CTGTAACTTACGTTACAC at -67 (score 5.5)
  hcpR (CKL_2420): Nitric oxide-resposive transcriptional regulator HcpR, Crp family
Operon hcp
  Site: TCGTATCCTAAGTTACCG at -100 (score 4.8)
  hcp (CKL_0935): Hydroxylamine reductase (EC 1.7.-.-)

Biological process: Nitrosative stress response
Effector: Nitric oxide
Regulator family: CRP
Regulator locus tag: CKL_2420
Regulog: HcpR - Clostridia-1
